EC 6.2.1.41: 3-[(3aS,4S,7aS)-7a-methyl-1,5-dioxo-octahydro-1H-inden-4-yl]propanoate--CoA ligase

Reaction catalysed:
- 3-[(3aS,4S,7aS)-7a-methyl-1,5-dioxo-octahydro-1H-inden-4-yl]propanoate + ATP + CoA = 3-[(3aS,4S,7aS)-7a-methyl-1,5-dioxo-octahydro-1H-inden-4-yl]propanoyl-CoA + AMP + diphosphate
Other names: HIP--CoA ligase
Comments:
- The enzyme, characterized from actinobacterium Mycobacterium tuberculosis, catalyzes a step in the degradation of cholesterol and cholate.
- The enzyme is very specific for its substrate, and requires that the side chain at C17 is completely removed.
Class: Ligases (EC 6.-.-.-) > Forming carbon-sulfur bonds (EC 6.2.-.-) > Acid--thiol ligases (EC 6.2.1.-)
Rhea reactions: 3-[(3aS,4S,7aS)-7a-methyl-1,5-dioxo-octahydro-1H-inden-4-yl]propanoate + ATP + CoA = 3-[(3aS,4S,7aS)-7a-methyl-1,5-dioxo-octahydro-1H-inden-4-yl]propanoyl-CoA + AMP + diphosphate (RHEA:41640)

Swiss-Prot proteins (3 in 3 organisms):
- Comamonas testosteroni (Pseudomonas testosteroni): fadD3 (Q7WSH3)
- Mycobacterium tuberculosis (strain ATCC 25618 / H37Rv): fadD3 (P96843)
- Rhodococcus jostii (strain RHA1): fadD3 (Q0S7V5)
